One subsystem of iAM_Pb448, a genome-scale metabolic model of Plasmodium berghei: 4 reactions and 4 genes.
The model file names no subsystems; reactions are grouped by the subsystem or pathway that their identifiers have in BiGG, VMH, KEGG or MetaCyc, so a group may be only a fragment of its pathway.

reaction | equation | compartment | EC | gene rule | PMID
L-Cysteate:2-oxoglutarate aminotransferase | L-Cysteate + 2-Oxoglutarate <-> 3-Sulfopyruvate + L-Glutamate | cytosol | 2.6.1.1 | PBANKA_030230 | -
3-sulfino-alanine transaminase (irreversible) | 3-Sulfino-L-alanine + 2-Oxoglutarate + H+ <-> 3-Sulfinopyruvate + L-Glutamate | cytosol | 2.6.1.1 | PBANKA_030230 | -
3-Mercaptolactate:NAD+ oxidoreductase irreversible | H+ + Mercaptopyruvate + NADH <-> 3-Mercaptolactate + NAD+ | cytosol | 1.1.1.27 | PBANKA_111770 or PBANKA_134010 | -
3-mercaptopyruvate sulfurtransferase | Hydrogen cyanide + Mercaptopyruvate -> H+ + Pyruvate + Thiocyanate | cytosol | 2.8.1.2 | PBANKA_060500 | -

Genes: PBANKA_030230, PBANKA_111770, PBANKA_134010, PBANKA_060500

Subsystem: Cysteine Metabolism